Methyltransferase tpcM (gene TPCM, UniProt Q4WQY5, HMDBP12610); also called Geodin synthesis protein G

Organism: Aspergillus fumigatus Af293
EC: 2.1.1.-
Specific function: Methyltransferase; part of the gene cluster that mediates the biosynthesis of trypacidin, a mycotoxin with antiprotozoal activity and that plays a role in the infection process (PubMed:26278536, PubMed:26242966). The pathway begins with the synthesis of atrochrysone thioester by the polyketide synthase (PKS) tpcC (PubMed:26242966). The atrochrysone carboxyl ACP thioesterase tpcB then breaks the thioester bond and releases the atrochrysone carboxylic acid from tpcC (PubMed:26242966). The decarboxylase tpcK converts atrochrysone carboxylic acid to atrochrysone which is further reduced into emodin anthrone (PubMed:26242966). The next step is performed by the emodin anthrone oxygenase tpcL that catalyzes the oxidation of emodinanthrone to emodin (PubMed:26242966). Emodin O-methyltransferase encoded by tpcA catalyzes methylation of the 8-hydroxy group of emodin to form questin (PubMed:26242966). Ring cleavage of questin by questin oxidase tpcI leads to desmethylsulochrin via several intermediates including questin epoxide (By similarity). Another methylation step catalyzed by tpcM leads to the formation of sulochrin which is further converted to monomethylsulfochrin by tpcH. Finally, the tpcJ catalyzes the conversion of monomethylsulfochrin to trypacidin (PubMed:26242966). Trypacidin is toxic for human pulmonary and bronchial epithelial cells by initiating the intracellular formation of nitric oxide (NO) and hydrogen peroxide (H(2)O(2)), thus triggering host necrotic cell death (PubMed:22319557). The trypacidin pathway is also able to produce endocrocin via a distinct route from the endocrocin Enc pathway (PubMed:26242966).
Domains: Methyltransf_11 (PF08241)

Associated metabolites:
Anthrone

Gene Ontology:
Biological process: methylation; secondary metabolite biosynthetic process
Molecular function: methyltransferase activity

References:
PMID 16372009, PMID 22319557, PMID 26278536, PMID 26242966